# ARHGEF4
Type: protein
Organism: Homo sapiens
Identifier: Q9NR80
Protein name: Rho guanine nucleotide exchange factor 4

Targets:
ARHGEF4 up-regulates the activity of CDC42 as a guanine nucleotide exchange factor. PMID 32203420
ARHGEF4 up-regulates the activity of RHOA as a guanine nucleotide exchange factor. PMID 32203420